Possible Homo sapiens genes, matched automatically to the figure's text: MIR3619, GALNT7, NPR3, MIR455, PNP, MIR4735, TNFSF12, NAPG, LATS2, ADPGK, ESRRG, TNFAIP2, MIR298, MIR151B, VASN, KRT16, BAMBI, POR, EPOR, KLF15, ZEB1, AKTIP, WDR37, AKT1, EPCAM, AIP, MIR185, KLHL20, MIR6745, FGF16, EPHA2, CCND1, CCNO, HSF2, MAPK7, BMPR2, HIPK3, MYLIP

Caption: TCDD-regulated miRs as described in were analyzed using IPA software and the database (Ingenuity Ssytems, Inc). A, miRs involved in cancer pathway, B, hepatic pathway, C, cellular pathway, D, development pathway, and E, apoptotic pathway. In , thin line empty circles represents mature miRs with various functions, thick line empty circles represents various genes, magenta circles represent upregulated mature miRs, green circles represent downregulated mature miRs, and blue ovals represent various genes involved in the pathways.
Paper: Prenatal Exposure to TCDD Triggers Significant Modulation of microRNA Expression Profile in the Thymus That Affects Consequent Gene Expression. Narendra P. Singh, et al. PLoS One. 2012;7(9):e45054. PMC3443208, Figure 4
Pathway figure: Prenatal Exposure to TCDD Triggers Significant Modulation of microRNA Expression Profile in the Thymus That Affects Consequent Gene Expression
